Glycolysis in Limosilactobacillus reuteri subsp. reuteri (strain JCM 1112) (Lactobacillus reuteri)

Class: Carbohydrate degradation

Sub-pathway: D-glyceraldehyde 3-phosphate and glycerone phosphate from D-glucose
Step 2 of 4: Glucose-6-phosphate isomerase, gene pgi (LAR_0415), UniProt B2G649, EC 5.3.1.9
  alpha-D-glucose 6-phosphate = beta-D-fructose 6-phosphate [RHEA:11816]
  Location: Cytoplasm
  Evidence for the pathway: by sequence model

Sub-pathway: pyruvate from D-glyceraldehyde 3-phosphate
Step 2 of 5: Phosphoglycerate kinase, gene pgk (LAR_0382), UniProt B2G616, EC 2.7.2.3
  (2R)-3-phosphoglycerate + ATP = (2R)-3-phospho-glyceroyl phosphate + ADP [RHEA:14801]
  Location: Cytoplasm
  Evidence for the pathway: by sequence model
